TTTY8B (Homo sapiens): relations recorded in Comparative Toxicogenomics Database

TTTY8B is affected by aflatoxin B1 [PMID 27153756]; benzo[a]pyrene [PMID 27901495].